Pathway: GMP biosynthesis
Organism: Burkholderia cenocepacia (strain HI2424)

Class: Purine metabolism

Sub-pathway: GMP from XMP (L-Gln route)
Step 1 of 1: GMP synthase [glutamine-hydrolyzing], gene guaA (Bcen2424_1989), UniProt A0K8B3, EC 6.3.5.2
  XMP + L-glutamine + ATP + H2O = GMP + L-glutamate + AMP + diphosphate + 2 H(+) [RHEA:11680]
  Function: Catalyzes the synthesis of GMP from XMP.
  Evidence for the pathway: by sequence model
